Dictamnine
KEGG compound C10660

Properties
  Formula: C12H9NO2
  Exact mass: 199.0633
  Mol weight: 199.20

Reactions
  Platydesmine <=> Dictamnine (R08475)
  Dictamnine <=> Skimmianine (R08476)

Pathways
  Biosynthesis of various alkaloids (map00996)
  Biosynthesis of alkaloids derived from shikimate pathway (map01063)

Classification
  Phytochemical compounds > Alkaloids > Alkaloids derived from tryptophan and anthranilic acid > Quinoline alkaloids
  Natural toxins > Phytotoxins > Alkaloids > Others

Cross-references
  CAS: 484-29-7
  PubChem: 12843
  ChEBI: 4512
  KNApSAcK: C00002151
  NIKKAJI: J5.995A
